LAG3 (Homo sapiens): relations recorded in Comparative Toxicogenomics Database
Pathway Commons computed the links between genes from records about chemicals. Many just mean that two genes share a chemical or a treatment in the cited papers.

LAG3 has its expression controlled by PPARA [PMID 19710929].
LAG3 is affected by 5-aza-2'-deoxycytidine [PMID 23300844]; Arsenic [PMID 28793237]; Licochalcone B [PMID 33647349]; N(alpha)-methyl-L-tryptophan [PMID 31054353]; Resveratrol [PMID 23557933]; acrylamide [PMID 32763439]; aristolochic acid A [PMID 33212167]; arsenite(3-) [PMID 22959463]; benzo[a]pyrene [PMID 27901495]; bis(2-ethylhexyl) phthalate [PMID 31163220]; cisplatin [PMID 23300844, 27392435]; copper(II) sulfate [PMID 19549813]; ethylparaben [PMID 37690743]; formaldehyde [PMID 28937961]; nickel atom [PMID 24768652]; pirinixic acid [PMID 19710929]; protein kinase inhibitor [PMID 28003376]; sodium arsenite [PMID 29301061, 37682722]; tris(2-butoxyethyl) phosphate [PMID 29024780].